ATP-driven transport in an organism that the file does not name
Subsystem of Published model iCR744, a genome-scale metabolic model of an organism that the file does not name. It holds 2 reactions and 6 genes.
The model file names no subsystems; reactions are grouped by the subsystem or pathway that their identifiers have in BiGG, VMH, KEGG or MetaCyc, so a group may be only a fragment of its pathway.

- arg-L [extracellular] + atp [cytoplasm] + h2o [cytoplasm] -> adp [cytoplasm] + arg-L [cytoplasm] + h [cytoplasm] + pi [cytoplasm]. L-arginine transport via ABC system (EC 3.6.3.21), encoded by Rfer_2969 or Rfer_2970 or Rfer_2971.
- atp [cytoplasm] + h2o [cytoplasm] + no3 [extracellular] -> adp [cytoplasm] + h [cytoplasm] + no3 [cytoplasm] + pi [cytoplasm]. nitrate transport via ABC system, encoded by Rfer_2555 or Rfer_2554 or Rfer_2556.

Genes: Rfer_2969, Rfer_2970, Rfer_2971, Rfer_2555, Rfer_2554, Rfer_2556